β-D-glucuronide and D-glucuronate degradation

Organisms with evidence: Escherichia coli str. K-12 substr. MG1655, Aspergillus niger, Thermotoga maritima
Source: MetaCyc

Identifier: PWY-7247
Synonyms: β-D-glucuronide and D-glucuronate degradation; D-glucuronate catabolism; D-glucuronate degradation; glucuronic acid degradation; glucuronate degradation; β-D-glucuronide degradation
Pathway class: D-Glucuronate Degradation
Part of: superpathway of beta-D-glucuronosides degradation; superpathway of microbial D-galacturonate and D-glucuronate degradation
Linked pathways: D-glyceraldehyde 3-phosphate -> glycolysis I (from glucose 6-phosphate); D-fructuronate -> D-fructuronate degradation
Expected taxonomic range: Bacteria

Steps:
1. a β-D-glucuronoside + H2O => D-glucopyranuronate + an alcohol (EC 3.2.1.31; BETA-GLUCURONID-RXN)
   enzyme: β-D-glucuronidase [Escherichia coli], encoded by uidA (b1617); located in cytosol
   enzyme: β-glucuronidase [Aspergillus niger], encoded by An02g11890
2. D-glucopyranuronate <=> aldehydo-D-glucuronate (RXN-14693; spontaneous)
3. aldehydo-D-glucuronate <=> D-fructuronate (EC 5.3.1.12; GLUCUROISOM-RXN)
   enzyme: D-glucuronate isomerase [Thermotoga maritima], encoded by uxaC (TM_0064)
   enzyme: D-glucuronate isomerase [Escherichia coli], encoded by uxaC (b3092); cofactors: Zn2+; inhibited by Cu2+, 2-mercaptoethanol, o-phenanthroline, EDTA, p-chloromercuribenzoate, Zn2+, L-cysteine, NaCN; located in cytosol

Genes (3): uidA, An02g11890, uxaC
